Pancreatic cancer subtypes
Organism: Homo sapiens. WikiPathways WP5390.
Classified as: pancreatic cancer pathway; cancer; cancer pathway; pancreatic cancer

This is an annotated list of genes associated with the classical and basal-like subtypes of pancreatic cancer. Based on: Moffitt et al., 2015 (doi:10.1038/ng.3398).


Also drawn, without a connecting line: BTNL8; VSIG2; VGLL1; KRT6A; FAM3D; TSPAN8; UCA1; KRT6C; AGR2; ST6GALNAC1; S100A2; KRT7; AGR3; ANXA10; LY6D; KRT15; CTSE; PRR15L; SPRR1B; KRT17; LOC400573; CYP3A7; SPRR3; FAM83A (SACK1A); LYZ; MYO1A; LEMD1; SCEL; TFF1; CLRN3; SERPINB4; FGFBP1; TFF2; KRT20; CTSV; GPR87; TFF3; CDH17; DHRS9; TNS4; LGALS4; SPINK4; AREG; SLC2A1; PLA2G10; REG4; CST6; ANXA8L1; CEACAM6; SERPINB3

Genes and proteins (49): MYO1A, TNS4, CYP3A7, SPRR3, TFF2, SCEL, KRT17, CST6, FGFBP1, VGLL1, LYZ, AGR2, CEACAM6, PRR15L, LY6D, KRT6C, SERPINB4, ANXA8L1, UCA1, PLA2G10, SPRR1B, ST6GALNAC1, S100A2, KRT15, CTSV, KRT6A, VSIG2, TSPAN8, LGALS4, SACK1A, REG4, LEMD1, AGR3, TFF3, SLC2A1, TFF1, KRT7, CDH17, DHRS9, KRT20, SPINK4, CTSE, ANXA10, AREG, CLRN3, BTNL8, SERPINB3, FAM3D, GPR87

Diagram labels: Classical subtype; Basal-like subtype
References:
- Moffitt RA et al. (2015) Virtual microdissection identifies distinct tumor- and stroma-specific subtypes of pancreatic ductal adenocarcinoma. Nat Genet. PMID 26343385